Kinetic measurements of one enzymatic reaction
Opisthokonta: non-specific protein-tyrosine kinase (EC 2.7.10.2), cdc2 (P04551). Source: Modeling the cell division cycle: cdc2 and cyclin interactions (PMID 1831270).
  - forward direction

Reaction: ATP + p-cyclin_cdc2 <-> ADP + p-cyclin_cdc2-p (SABIO-RK)